NAD/NADH phosphorylation and dephosphorylation

Organism: Mycoplasma genitalium G37
Source: MgenCyc 16.0

Identifier: PWY_5083
Pathway class: Pathway
